Valine degradation in Homo sapiens
Subsystem of Bordbar2011_TissueSpecific-Myocyte_MetablicNetwork (BioModels MODEL1111070002), a genome-scale metabolic model of Homo sapiens. It holds 11 reactions and 15 genes.

1. aldehyde oxidase (ALDOX1)
   H2O + (S)-Methylmalonate semialdehyde + O2 → H+ + Hydrogen peroxide + Methylmalonate  (cytoplasm)
   Genes: NM_001159.3

2. valine transaminase (VALTA), EC 2.6.1.42, 2.6.1.6
   2-Oxoglutarate + L-Valine ⇌ 3-Methyl-2-oxobutanoate + L-Glutamate  (cytoplasm)
   Genes: NM_005504.4

3. valine transaminase, mitochondrial (VALTAm)
   2-Oxoglutarate + L-Valine ⇌ 3-Methyl-2-oxobutanoate + L-Glutamate  (mitochondrion)
   Genes: NM_001190.2

4. 3-Methyl-2-oxobutanoate dehydrogenase, mitochondrial (MOBD2m)
   3-Methyl-2-oxobutanoate + CoA + NAD+ → CO2 + Isobutyryl-CoA + NADH  (mitochondrion)
   Genes: ((NM_000056.2 and NM_000709.2) and NM_001918.1 and NM_000108.3) or ((NM_000709.2 and NM_183050.1) and NM_001918.1 and NM_000108.3)

5. acyl-CoA dehydrogenase, mitochondrial (ACOAD2m)
   FAD + Isobutyryl-CoA ⇌ 2-Methylprop-2-enoyl-CoA + FADH2  (mitochondrion)
   Genes: NM_001609.2

6. enoyl-CoA hydratase, mitochondrial (ECOAH2m), EC 4.2.1.17, 4.2.1.74
   2-Methylprop-2-enoyl-CoA + H2O ⇌ (S)-3-Hydroxyisobutyryl-CoA  (mitochondrion)

7. 3-hydroxyisobutyryl-CoA hydrolase, mitochondrial (HIBHm)
   H2O + (S)-3-Hydroxyisobutyryl-CoA → (S)-3-hydroxyisobutyrate + CoA + H+  (mitochondrion)
   Genes: NM_014362.2 or NM_198047.1

8. 3-hydroxyisobutyrate dehydrogenase, mitochondrial (HIBDm), EC 1.1.1.31
   (S)-3-hydroxyisobutyrate + NAD+ ⇌ H+ + (S)-Methylmalonate semialdehyde + NADH  (mitochondrion)
   Genes: NM_152740.2

9. aldehyde dehydrogenase (NAD), mitochondrial (ALDD4xm)
   H2O + (S)-Methylmalonate semialdehyde + NAD+ → 2 H+ + Methylmalonate + NADH  (mitochondrion)
   Genes: NM_000692.3 or NM_000690.2

10. (S)-methylmalonyl-CoA hydrolase (MMCOAHm)
   CoA + H+ + Methylmalonate → H2O + (S)-Methylmalonyl-CoA  (mitochondrion)

11. methylmalonate-semialdehyde dehydrogenase (acylating) (MMSDHim)
   CoA + (S)-Methylmalonate semialdehyde + NAD+ → CO2 + NADH + Propanoyl-CoA (C3:0CoA)  (mitochondrion)
   Genes: NM_005589.2

Genes: NM_001609.2, NM_000692.3, NM_000690.2, NM_001159.3, NM_152740.2, NM_014362.2, NM_198047.1, NM_005589.2, NM_000056.2, NM_000709.2, NM_001918.1, NM_000108.3, NM_183050.1, NM_005504.4, NM_001190.2